Saccharomyces cerevisiae S288C: enzymatic reactions outside pathways, EC 1.5

Source: YeastPathways

Reactions:
- a ubiquinone + a reduced electron-transfer flavoprotein [in] => a ubiquinol + an oxidized electron-transfer flavoprotein [in] + H+ [in] (EC 1.5.5.1; RXN66-550)
   enzyme: putative electron-transferring-flavoprotein dehydrogenase, encoded by CIR2 (YOR356W)
- riboflavin + NAD(P)H + 2 H+ => reduced riboflavin + NAD(P)+ (EC 1.5.1.41; RXN-12445)
   enzyme: bifunctional chorismate synthase/riboflavin reductase [NAD(P)H], encoded by ARO2 (YGL148W)
- N1-acetylspermidine + oxygen + H2O => putrescine + 3-acetamidopropanal + hydrogen peroxide (EC 1.5.3.13, 1.5.3.17; RXN-12091)
   enzyme: N1-acetylspermidine oxidase, encoded by FMS1 (YMR020W); evidence: experimental, PMID 12670477
- N8-acetylspermidine + oxygen + H2O => propane-1,3-diamine + 4-acetamidobutanal + hydrogen peroxide (EC 1.5.3.15; RXN-10463)
   enzyme: N8-acetylspermidine oxidase, encoded by FMS1 (YMR020W); evidence: experimental, PMID 12670477
- a reduced electron-transfer flavoprotein + ubiquinone-6 => an oxidized electron-transfer flavoprotein + ubiquinol-6 + H+ (EC 1.5.5.1; 1.5.5.1-RXN-YEAST)
   enzyme: Changed Intracellular Redox state, encoded by CIR2 (YOR356W)
- NAD(P)H + (3R,5S)-3-hydroxy-1-pyrroline-5-carboxylate + 2 H+ => trans-4-hydroxy-L-proline + NAD(P)+ (EC 1.5.1.2; RXN66-546)
   enzyme: pyrroline-5-carboxylate reductase, encoded by PRO3 (YER023W)
- N1-acetylspermine + oxygen + H2O => spermidine + 3-acetamidopropanal + hydrogen peroxide (EC 1.5.3.13; RXN-9940)
   enzyme: polyamine oxidase, encoded by FMS1 (YMR020W)
- a 5,10-methylenetetrahydrofolate + NADPH + H+ => a 5-methyltetrahydrofolate + NADP+ (EC 1.5.1.53; RXN-21991)
   enzyme: methylenetetrahydrofolate reductase, encoded by MET12 (YPL023C); evidence: PMID 10600168
   enzyme: methylenetetrahydrofolate reductase, encoded by MET13 (YGL125W); evidence: experimental, PMID 10600168, 11729203
- 7,8-dihydrofolate monoglutamate + NADPH + H+ => tetrahydropteroyl mono-L-glutamate + NADP+ (EC 1.5.1.3; RXN-19329)
   enzyme: dihydrofolate reductase, encoded by DFR1 (YOR236W)
- a folate + NADPH + H+ => a 7,8-dihydrofolate + NADP+ (EC 1.5.1.3; RXN-18357)
   enzyme: dihydrofolate reductase, encoded by DFR1 (YOR236W)
